# cyclo-Dopa 5-O-glucoside
KEGG compound C17751

## Properties
- Formula: C15H19NO9
- Exact mass: 357.1060
- Mol weight: 357.31

## Reactions
- 2-Carboxy-2,3-dihydro-5,6-dihydroxyindole + UDP-glucose <=> cyclo-Dopa 5-O-glucoside + UDP (R08816, EC 2.4.1.-)
- cyclo-Dopa 5-O-glucoside + UDP-glucuronate <=> cyclo-Dopa-glucuronylglucoside + UDP (R08817, EC 2.4.1.-)
- cyclo-Dopa 5-O-glucoside + Betalamic acid <=> Betanin + H2O (R08820)

## Pathways
- Betalain biosynthesis (map00965)
- Metabolic pathways (map01100)
- Biosynthesis of secondary metabolites (map01110)

## Modules
- Betacyanin biosynthesis, L-tyrosine => amaranthin (M00961)

## Cross-references
- PubChem: 96024078
- ChEBI: 134458
- J-GLOBAL: J1.475.643D
